RHEA:44324: 1-butyrylglycerol + H2O = butanoate + glycerol + H(+)

Left side:
- 1-butyrylglycerol [monobutyrin]: CHEBI:76503; formula C7H14O4, charge 0; SMILES CCCC(=O)OCC(O)CO
- H2O [water]: CHEBI:15377; formula H2O, charge 0; SMILES O
Right side:
- butanoate [butyrate]: CHEBI:17968; formula C4H7O2, charge -1; SMILES CCCC(=O)[O-]
- glycerol: CHEBI:17754; formula C3H8O3, charge 0; SMILES OCC(O)CO
- H(+) [hydron]: CHEBI:15378; formula H, charge 1; SMILES [H+]
Reaction SMILES (left to right): CCCC(=O)OCC(O)CO.[H]O[H]>>CCCC(=O)[O-].OCC(O)CO.[H+]
Status: approved, chemically balanced.

Enzymes curated in Swiss-Prot (2 proteins, 1 organisms):
- Mycobacterium tuberculosis (strain ATCC 25618 / H37Rv): lipY, Triacylglycerol lipase (I6Y2J4; experimental; PMID:29986895); Rv0183, Monoacylglycerol lipase (O07427; physiological direction left-to-right; experimental; PMID:17784850)

Literature: PMID:17784850
